Pathway: phospholipid metabolism
Organism: Nitrosomonas europaea (strain ATCC 19718 / CIP 103999 / KCTC 2705 / NBRC 14298)

Class: Lipid metabolism

Member: Phosphate acyltransferase, gene plsX (NE1645), UniProt Q82U61, EC 2.3.1.274
  a fatty acyl-[ACP] + phosphate = an acyl phosphate + holo-[ACP] [RHEA:42292]
  Location: Cytoplasm
  Function: Catalyzes the reversible formation of acyl-phosphate (acyl-PO(4)) from acyl-[acyl-carrier-protein] (acyl-ACP). This enzyme utilizes acyl-ACP as fatty acyl donor, but not acyl-CoA.
  Evidence for the pathway: by sequence model
Member: Glycerol-3-phosphate acyltransferase, gene plsY (NE0224), UniProt Q82XN3, EC 2.3.1.275
  an acyl phosphate + sn-glycerol 3-phosphate = a 1-acyl-sn-glycero-3-phosphate + phosphate [RHEA:34075]
  Location: Cell inner membrane; Multi-pass membrane protein
  Function: Catalyzes the transfer of an acyl group from acyl-phosphate (acyl-PO(4)) to glycerol-3-phosphate (G3P) to form lysophosphatidic acid (LPA). This enzyme utilizes acyl-phosphate as fatty acyl donor, but not acyl-CoA or acyl-ACP.
  Evidence for the pathway: by sequence model
